Organism: Yersinia pestis bv. Antiqua (strain Angola)

Member: Glycogen synthase, gene glgA (YpAngola_A4121), UniProt A9R5M0, EC 2.4.1.21
  [(1->4)-alpha-D-glucosyl](n) + ADP-alpha-D-glucose = [(1->4)-alpha-D-glucosyl](n+1) + ADP + H(+) [RHEA:18189]
  Evidence for the pathway: by sequence model

Pathway: glycogen biosynthesis (glycan biosynthesis) in Yersinia pestis bv. Antiqua (strain Angola).
